IGFBP1: pathway-derived functional interactions
Reactome functional interaction network. Organism: Homo sapiens.

IGFBP1 acts on and is acted on by [activation, catalysis, same complex, shared input] FAM20C.
IGFBP1 is acted on by [activation] FAM20A.
IGFBP1 is acted on by [expression control] CREB1, HIF1A, HOXA10, PGR, SP1, SP3, TCF7L2.
IGFBP1 is functionally linked, without direction, to [same complex, shared input] IGF1, IGF2.